Data on one enzyme class from the literature (BRENDA) (part 10 of 28)
Reaction: An aryl dialkyl phosphate + H2O = dialkyl phosphate + an aryl alcohol

Inhibitors (-) (continued):
- NEM (complete inhibition at 0.1 mM); Purpureocillium lilacinum [Liu 2004]
- Ni2+; Scyliorhinus canicula, Bos taurus [Sayin 2012, Dedeoglu 2014]
- Ni2+ (at 37°C, 1 mM inhibits activity); Homo sapiens [Samra 2010]
- Ni2+ (competitive inhibition of isoenzyme Q192 and R192); Homo sapiens [Gencer 2009]
- NiCl2 (is a non-competitive inhibitor of Co-PTE); Brevundimonas diminuta [Carletti 2009]
- nitrilotriacetic acid; Homo sapiens [Rock 2008]
- nitrite (1 mM nitrite inhibits 23% of PON-1 activity, while 6 mM represses 85% of the enzyme activity, the inhibition of PON-1 activity by nitrite is significantly reduced by tryptophan, reduced glutathione, and catalase additions); Homo sapiens [Abd-Allah 2008]
- O,O-dicyclopentylphosphoroamidate (substrate analogue, competitive inhibition, binding structure, direct coordination of the phosphoryl oxygen by the active site catalytic calcium ion, overview); Loligo vulgaris [Blum 2006]
- o-phenanthroline (inactivation); Saccharolobus solfataricus [Merone 2005]
- Oxytocin (IC50 of 507.72 mg/ml); Bos taurus [Arslan 2012]
- p-chloromercuribenzoate (23% residual activity in the presence of 5 mM p-chloromercuribenzoate, after 30 min at 30°C); Saccharolobus solfataricus [Park 2008]
- p-hydroxymercuribenzoate; Rattus norvegicus, Homo sapiens [Gil 1993a, Hernandez 1993]
- p-hydroxymercuribenzoate (inactivation); Homo sapiens [Sorenson 1995]
- p-hydroxymercuribenzoate (plasma enzyme more resistant than liver enzyme); Rattus norvegicus [Gil 1994]
- Pb2+; Bos taurus [Dedeoglu 2014]
- Pb2+ (20% inhibition at 1 mM); Pseudomonas oleovorans [Chu 2006]
- Pb2+ (at 37°C, 1 mM reduces activity by 35%); Homo sapiens [Samra 2010]
- petroleum ether (petroleum ether slightly reduces the activity down to 78%); Saccharolobus solfataricus [Remy 2016]
- phenyl acetate; Homo sapiens [Yeung 2005]
- Phenylglyoxal (97% residual activity in the presence of 5 mM phenylglyoxal, after 30 min at 30°C); Saccharolobus solfataricus [Park 2008]
- phenylmethylsulfonyl fluoride (23% residual activity in the presence of 5 mM phenylmethylsulfonyl fluoride, after 30 min at 30°C); Saccharolobus solfataricus [Park 2008]
- phosphate; Platynota idaeusalis [Devorshak 2001]
- phosphatidylinositol (enhances arylesterase activity, but slightly decreases paraoxonase activity); Homo sapiens [Nguyen 2006]
- phosphatidylserine; Homo sapiens [La Du 1993]
- propofol (competitive inhibitor, PON1 is significantly inhibited by 2 mg/kg propofol for up to 5 min following intravenous administration); Homo sapiens [Alici 2008]
- rifamycin SV (IC50 of 0.00265 mg/ml 6 h after the drug application); Homo sapiens [Kockar 2010]
- SDS (about half of the activity is retained at 1% SDS after incubation for 60 min at 70°C, the addition of 5% SDS completely eliminates the enzyme activity at 70°C); Saccharolobus solfataricus [Park 2008]
- Sn2+; Platynota idaeusalis [Devorshak 2001]
- sodium ampicillin (IC50 of 0.03266 mg/ml 6 h after the drug application); Homo sapiens [Kockar 2010]
- sodium ampicillin (at 37°C, 30 mg/ml reduces activity by 50%); Homo sapiens [Samra 2010]
- Sodium dodecyl sulfate (at 37°C, 5% completely inhibits activity); Homo sapiens [Samra 2010]
- sodium hypochlorite (at 1 mM and in the presence of PBS buffer causes approximately 49% decrease in activity); Homo sapiens [Nguyen 2009]
- streptomycin sulfate (at 37°C, 0.6 mg/ml reduces activity by 50%); Homo sapiens [Samra 2010]
- sulfadoxine-trimethoprim (IC50 of 15.636 mg/ml); Bos taurus [Arslan 2012]
- tenoxicam (competitive inhibition); Homo sapiens [Ekinci 2009]
- toldimfos sodium (IC50 of 11.08 mg/ml); Bos taurus [Arslan 2012]
- Toluene (toluene slightly reduces the activity down to 74%); Saccharolobus solfataricus [Remy 2016]
- Triton X-100 (11% residual activity in the presence of 5% (v/v) Tween 80, after 60 min at 70°C); Saccharolobus solfataricus [Park 2008]
- Tween 80 (21% residual activity in the presence of 5% (v/v) Tween 80, after 60 min at 70°C); Saccharolobus solfataricus [Park 2008]
- Urea (88% residual activity in the presence of 8 M urea, after 60 min at 70°C); Saccharolobus solfataricus [Park 2008]
- xylene (xylene decreases the enzyme activity by more than 75%); Saccharolobus solfataricus [Remy 2016]
- Zn2+; Bos taurus [Dedeoglu 2014]
- Zn2+ (11% inhibition at 1 mM); Pseudomonas oleovorans [Chu 2006]
- Zn2+ (at 37°C, 1 mM reduces activity by 70%); Homo sapiens [Samra 2010]
- Zn2+ (plasma enzyme more resistant than liver enzyme); Rattus norvegicus [Gil 1993a, Gil 1994]
- ZnCl2 (induces a non-competitive partial inhibition of Zn2+-PTE and Co2+-PTE at pH 8.5. Inhibition of hydrolysis of O,O-(3-chloro-4-methyl-2-oxo-2H-chromen-7-yl)ethylmethylphosphonate is one order of magnitude higher than for paraoxon. Inhibition results from interactions with colloidal Zn(OH)2 formed in alkaline buffer that alters the catalytic machinery. ZnCl2 has an inhibitory effect when a protein environment stabilizes PTE. Adding ZnCl2 to the enzyme stabilized by beta-lactoglobulin results in 10% and 20% decrease in activity for Co-PTE and Zn-PTE, respectively); Brevundimonas diminuta [Carletti 2009]

Ki:
- in vivo and in vitro inhibition kinetic analysis, overview; Homo sapiens [Sinan 2006b]
- 0.0003 mM for 6,7-dihydroxy-3-(3-methylphenyl)-2H-chromen-2-one (pH 10.5, 37°C); Homo sapiens [Erzengin 2012]
- 0.001 mM for 6,7-dihydroxy-3-(4-methylphenyl)-2H-chromen-2-one (pH 10.5, 37°C); Homo sapiens [Erzengin 2012]
- 0.0012 mM for cefazolin (pH 8.0, 37°C, serum PON1, versus paraoxon); Homo sapiens [Sinan 2006b]
- 0.008 mM for 6,7-dihydroxy-3-(2-methylphenyl)-2H-chromen-2-one (pH 10.5, 37°C); Homo sapiens [Erzengin 2012]
- 0.009 mM for lornoxicam (in 50 mM glycine/NaOH, pH 10.5, 1 mM CaCl2, at 25°C); Homo sapiens [Ekinci 2009]
- 0.026 mM for gentamycin sulfate (pH 8.0, 37°C, serum PON1); Homo sapiens [Sinan 2006b]
- 0.041 mM for palmitoyl-lysophosphatidylglycerol (pH 7.4, 25°C); Homo sapiens [Park 2006]
- 0.052 mM for ZnCl2 (Co2+-PTE, at pH 8.5 and 30°C, with paraoxon as substrate); Brevundimonas diminuta [Carletti 2009]
- 0.059 mM for etomidate (in 50 mM glycine/NaOH (pH 10.5) containing 1 mM CaCl2, at 25°C); Homo sapiens [Alici 2008]
- 0.093 mM for 6,7-dihydroxycoumarin (pH 10.5, 37°C); Homo sapiens [Erzengin 2012]
- 0.097 mM for indomethacin (in 50 mM glycine/NaOH, pH 10.5, 1 mM CaCl2, at 25°C); Homo sapiens [Ekinci 2009]
- 0.155 mM for ZnCl2 (Zn2+-PTE, at pH 8.5 and 30°C, with paraoxon as substrate); Brevundimonas diminuta [Carletti 2009]
- 0.192 mM for diethyl-paraoxon (pH 10.5, 25°C, recombinant mutant I74F/H115W/T332S); Oryctolagus cuniculus [Le 2015]
- 0.214 mM for diethyl-paraoxon (pH 10.5, 25°C, recombinant mutant H115W/T332S); Oryctolagus cuniculus [Le 2015]
- 0.23 mM for ZnCl2 (Co2+-PTE mutant H123N, at pH 8.5 and 30°C, with paraoxon as substrate); Brevundimonas diminuta [Carletti 2009]
- 0.25 mM for diethyl 4-methylbenzylphosphonate (mutant H254R, pH 9.0, 25°C, versus paraoxon); Brevundimonas diminuta [Grimsley 2005]
- 0.3 mM for ZnCl2 (Co2+-PTE mutant H123A, at pH 8.5 and 30°C, with paraoxon as substrate); Brevundimonas diminuta [Carletti 2009]
- 0.306 mM for tenoxicam (in 50 mM glycine/NaOH, pH 10.5, 1 mM CaCl2, at 25°C); Homo sapiens [Ekinci 2009]
- 0.322 mM for propofol (in 50 mM glycine/NaOH (pH 10.5) containing 1 mM CaCl2, at 25°C); Homo sapiens [Alici 2008]
- 0.404 mM for diethyl-paraoxon (pH 10.5, 25°C, recombinant mutant I74F/H115W); Oryctolagus cuniculus [Le 2015]
- 0.44 mM for diisopropylfluorophosphate (pH 8.5, 25°C, wild-type enzyme, substrate paraoxon); Homo sapiens [Yeung 2005]
- 0.47 mM for phenyl acetate (pH 8.5, 25°C, wild-type enzyme, substrate paraoxon); Homo sapiens [Yeung 2005]
- 0.63 mM for ZnCl2 (Co2+-PTE mutant H123I, at pH 8.5 and 30°C, with paraoxon as substrate); Brevundimonas diminuta [Carletti 2009]
- 0.727 mM for diethyl-paraoxon (pH 10.5, 25°C, recombinant mutant V346A); Oryctolagus cuniculus [Le 2015]
- 0.805 mM for diclofenac sodium (in 50 mM glycine/NaOH, pH 10.5, 1 mM CaCl2, at 25°C); Homo sapiens [Ekinci 2009]
- 0.91 mM for phenyl acetate (pH 10.5, 25°C, wild-type enzyme, substrate paraoxon); Homo sapiens [Yeung 2005]
- 0.99 mM for diethyl 4-methylbenzylphosphonate (wild-type enzyme, pH 9.0, 25°C, versus paraoxon); Brevundimonas diminuta [Grimsley 2005]
- 1.23 mM for fensulfothion (70°C, pH 9.0); Saccharolobus solfataricus [Hiblot 2012b]
- 1.54 mM for diethyl-paraoxon (pH 10.5, 25°C, recombinant mutant I74F/T332S); Oryctolagus cuniculus [Le 2015]
- 1.86 mM for diethyl-paraoxon (pH 10.5, 25°C, recombinant mutant I74F); Oryctolagus cuniculus [Le 2015]
- 1.95 mM for phenyl acetate (pH 10.5, 25°C, mutant enzyme H115W, substrate paraoxon); Homo sapiens [Yeung 2005]
- 11.12 mM for lincomycine (in 50 mM glycine/NaOH, pH 10.5, 1 mM CaCl2, at 25°C); Homo sapiens [Ekinci 2009]
- 13.01 mM for Ketoprofen (in 50 mM glycine/NaOH, pH 10.5, 1 mM CaCl2, at 25°C); Homo sapiens [Ekinci 2009]
- 2.31 mM for diethyl-paraoxon (pH 10.5, 25°C, recombinant mutant T332S); Oryctolagus cuniculus [Le 2015]
- 3 mM for NiCl2 (Co2+-PTE, at pH 8.5 and 30°C, with paraoxon as substrate); Brevundimonas diminuta [Carletti 2009]
- 4.49 mM for diethyl-paraoxon (pH 10.5, 25°C, recombinant wild-type enzyme); Oryctolagus cuniculus [Le 2015]
- 6.48 mM for Ketamine (in 50 mM glycine/NaOH (pH 10.5) containing 1 mM CaCl2, at 25°C); Homo sapiens [Alici 2008]

IC50:
- 0.0012 mM for Mn2+ (pH 8.0, 37°C); Bos taurus [Dedeoglu 2014]
- 0.002 mM for Hg2+ (pH 8.5, 37°C, enzyme form M2); Rattus norvegicus [Rodrigo 1999]
- 0.0026 mM for Cu2+ (pH 8.0, 37°C); Bos taurus [Dedeoglu 2014]
- 0.003 mM for 6,7-dihydroxy-3-(4-methylphenyl)-2H-chromen-2-one (pH 10.5, 37°C); Homo sapiens [Erzengin 2012]
- 0.0084 mM for cefazolin (pH 8.0, 37°C, serum PON1); Homo sapiens [Sinan 2006b]
- 0.012 mM for 6,7-dihydroxy-3-(2-methylphenyl)-2H-chromen-2-one (pH 10.5, 37°C); Homo sapiens [Erzengin 2012]
- 0.014 mM for Hg2+ (pH 8.5, 37°C, enzyme form M1); Rattus norvegicus [Rodrigo 1999]
- 0.021 mM for etomidate (in 50 mM glycine/NaOH (pH 10.5) containing 1 mM CaCl2, at 25°C); Homo sapiens [Alici 2008]
- 0.022 mM for 6,7-dihydroxy-3-(3-methylphenyl)-2H-chromen-2-one (pH 10.5, 37°C); Homo sapiens [Erzengin 2012]
- 0.03 mM for dibenzyl phosphoramidate (pH 7.4, temperature not specified in the publication); synthetic construct [Muthukrishnan 2012]
- 0.043 mM for Zn2+ (pH 8.0, 37°C); Bos taurus [Dedeoglu 2014]
- 0.049 mM for Pb2+ (pH 8.0, 37°C); Bos taurus [Dedeoglu 2014]
- 0.061 mM for Cu2+ (R192 isoenzyme, pH 8 at 25°C); Homo sapiens [Gencer 2009]
- 0.08 mM for Co3+ (pH 8.5, 37°C, enzyme form M2); Rattus norvegicus [Rodrigo 1999]
- 0.09 mM for Mn2+ (pH 8.5, 37°C, enzyme form M2); Rattus norvegicus [Rodrigo 1999]
- 0.099 mM for Ni2+ (pH 8.0, 37°C); Bos taurus [Dedeoglu 2014]
- 0.1-0.5 mM for bis(cyclopropylmethyl) phosphoramidate (pH 7.4, temperature not specified in the publication); synthetic construct [Muthukrishnan 2012]
- 0.106 mM for Hg2+ (R192 isoenzyme, pH 8 at 25°C); Homo sapiens [Gencer 2009]
- 0.136 mM for lornoxicam (in 50 mM glycine/NaOH, pH 10.5, 1 mM CaCl2, at 25°C); Homo sapiens [Ekinci 2009]
- 0.152 mM for Cd2+ (R192 isoenzyme, pH 8 at 25°C); Homo sapiens [Gencer 2009]
- 0.178 mM for 6,7-dihydroxycoumarin (pH 10.5, 37°C); Homo sapiens [Erzengin 2012]
- 0.195 mM for indomethacin (in 50 mM glycine/NaOH, pH 10.5, 1 mM CaCl2, at 25°C); Homo sapiens [Ekinci 2009]
- 0.2 mM for Mn2+ (pH 8.5, 37°C, enzyme form M1); Rattus norvegicus [Rodrigo 1999]
- 0.218 mM for Cd2+ (Q192 isoenzyme, pH 8 at 25°C); Homo sapiens [Gencer 2009]
- 0.28 mM for Co3+ (pH 8.5, 37°C, enzyme form M1); Rattus norvegicus [Rodrigo 1999]
- 0.29 mM for Cu2+ (pH 8.0, 37°C); Scyliorhinus canicula [Sayin 2012]
- 0.3 mM for bis[4-(methylsulfanyl)phenyl] phosphorazidate (pH 7.4, temperature not specified in the publication); synthetic construct [Muthukrishnan 2012]
- 0.304 mM for Mn2+ (R192 isoenzyme, pH 8 at 25°C); Homo sapiens [Gencer 2009]
- 0.31 mM for Cu2+ (Q192 isoenzyme, pH 8 at 25°C); Homo sapiens [Gencer 2009]
- 0.328 mM for propofol (in 50 mM glycine/NaOH (pH 10.5) containing 1 mM CaCl2, at 25°C); Homo sapiens [Alici 2008]
- 0.34 mM for tenoxicam (in 50 mM glycine/NaOH, pH 10.5, 1 mM CaCl2, at 25°C); Homo sapiens [Ekinci 2009]
- 0.49 mM for Hg2+ (pH 8.0, 37°C); Scyliorhinus canicula [Sayin 2012]
- 0.53 mM for ZnCl2 (Co2+-PTE, at pH 8.5 and 30°C, with O,O-(3-chloro-4-methyl-2-oxo-2H-chromen-7-yl)ethylmethylphosphonate as substrate); Brevundimonas diminuta [Carletti 2009]
- 0.6 mM for Cu2+ (pH 8.5, 37°C, enzyme form M2); Rattus norvegicus [Rodrigo 1999]
- 0.609 mM for Mn2+ (Q192 isoenzyme, pH 8 at 25°C); Homo sapiens [Gencer 2009]
- 0.73 mM for Cd2+ (pH 8.0, 37°C); Scyliorhinus canicula [Sayin 2012]
- 0.781 mM for Co2+ (R192 isoenzyme, pH 8 at 25°C); Homo sapiens [Gencer 2009]
- 0.887 mM for gentamycin sulfate (pH 8.0, 37°C, serum PON1); Homo sapiens [Sinan 2006b]
- 0.891 mM for Hg2+ (Q192 isoenzyme, pH 8 at 25°C); Homo sapiens [Gencer 2009]
- 1.026 mM for Ni2+ (R192 isoenzyme, pH 8 at 25°C); Homo sapiens [Gencer 2009]
- 1.144 mM for Ni2+ (Q192 isoenzyme, pH 8 at 25°C); Homo sapiens [Gencer 2009]
- 1.5 mM for Cu2+ (pH 8.5, 37°C, enzyme form M1); Rattus norvegicus [Rodrigo 1999]
- 1.639 mM for diclofenac sodium (in 50 mM glycine/NaOH, pH 10.5, 1 mM CaCl2, at 25°C); Homo sapiens [Ekinci 2009]
- 2 mM for Ni2+ (pH 8.0, 37°C); Scyliorhinus canicula [Sayin 2012]
- 2.3 mM for Mg2+ (pH 8.5, 37°C, enzyme form M2); Rattus norvegicus [Rodrigo 1999]
- 3.8 mM for Ketamine (in 50 mM glycine/NaOH (pH 10.5) containing 1 mM CaCl2, at 25°C); Homo sapiens [Alici 2008]
- 3.91 mM for Co2+ (Q192 isoenzyme, pH 8 at 25°C); Homo sapiens [Gencer 2009]
- 5 mM for Mg2+ (pH 8.5, 37°C, enzyme form M1); Rattus norvegicus [Rodrigo 1999]
- 6.23 mM for Ketoprofen (in 50 mM glycine/NaOH, pH 10.5, 1 mM CaCl2, at 25°C); Homo sapiens [Ekinci 2009]
- 9.638 mM for lincomycine (in 50 mM glycine/NaOH, pH 10.5, 1 mM CaCl2, at 25°C); Homo sapiens [Ekinci 2009]

KM:
- Km values of paraoxon hydrolysis with different metal ions in the active site; Flavobacterium sp., Brevundimonas diminuta [Efremenko 2001]
- Michaelis-Menten kinetics; Mycobacterium tuberculosis, Oryctolagus cuniculus [Zhang 2019, Blaha-Nelson 2017]
- Michaelis-Menten kinetics, kinetic analysis of phosphotriesterase activity; Saccharolobus solfataricus [Del Giudice 2016]
- classical Michaelis-Menten kinetics; Pseudomonas sp., Agrobacterium tumefaciens, Homo sapiens, Brevundimonas diminuta [Ashani 2016]
- first order kinetics; Saccharolobus solfataricus [Merone 2005]
- first order rate kinetics of the immobilized enzyme, overview; Homo sapiens [Forrest 2006]
- heavy atom isotope effect measurements, competitive method; Sphingobium sp. TCM1 [Bigley 2019]
- kinetic evaluation, mutant H254R; Brevundimonas diminuta [Grimsley 2005]
- kinetic modelling, molecular dynamic docking studies and density functional theory calculations, overview; Agrobacterium tumefaciens [Jackson 2008]
- kinetics; Homo sapiens, Brevundimonas diminuta, Agrobacterium tumefaciens [Soukharev 2004, Briseno-Roa 2006, Harel 2004, Jackson 2005]
- kinetics for diverse random mutant variants, overview; Escherichia coli [Cho 2006]
- kinetics of recombinant His6-tagged wild-type OPH and 3-fluorotyrosine-containing recombinant His6-tagged OPH; Brevundimonas diminuta [Votchitseva 2006b]
- kinetics of the Zn-enzyme and the Cd-enzyme, wild-type and mutant, kinetic model, overview; Brevundimonas diminuta [Aubert 2004]
- kinetics, overview; Purpureocillium lilacinum [Liu 2004]
- reaction kinetics of wild-type and mutant enzymes, overview; Brevundimonas diminuta [Goldsmith 2016]
- rhPON1-mediated hydrolyses of the acridinium esters obey first-order reaction kinetics, kinetic analysis of serum-catalyzed and recombinant enzyme-catalyzed hydrolysis of acridinium esters, detailed overview; Homo sapiens [Abulimite 2015]
- stopped-flow kinetics, Michaelis-Menten kinetics; Lucilia cuprina [Mabbitt 2016]
- 0.0017 mM for diethyl-paraoxon (pH 9.0, 30°C, recombinant mutant A80V/F132V/K185R/H254Q/H257Y/I274N); Brevundimonas diminuta [Bigley 2015]
- 0.0036 mM for diethyl-paraoxon (pH 9.0, 30°C, recombinant mutant A80V/I106C/F132V/K185R/H254Q/H257Y/I274N); Brevundimonas diminuta [Bigley 2015]
- 0.005 mM for paraoxon (recombinant wild type enzyme, in 100 mM sodium phosphate buffer (pH 7.0), at 60°C); Saccharolobus solfataricus [Park 2008]
- 0.0053 mM for diethyl-paraoxon (pH 9.0, 30°C, recombinant mutant A80V/I106C/F132V/K185R/H254Q/H257Y/I274N/S308L); Brevundimonas diminuta [Bigley 2015]
- 0.0053 mM for diethyl-paraoxon (pH 9.0, 30°C, recombinant mutant H254Q/H257F); Brevundimonas diminuta [Bigley 2015]
- 0.0054 mM for diethyl-paraoxon (pH 9.0, 30°C, recombinant mutant F132V/H254Q/H257F/S308L); Brevundimonas diminuta [Bigley 2015]
- 0.0056 mM for diethyl-paraoxon (pH 9.0, 30°C, recombinant mutant I106C/F132V/H254Q/H257F/S308L); Brevundimonas diminuta [Bigley 2015]
- 0.006 mM for cyclohexyl methyl phenyl (R)-phosphate (pH 8.5, 30°C); Sphingobium sp. TCM1 [Bigley 2018]
- 0.0067 mM for diethyl-paraoxon (pH 9.0, 30°C, recombinant mutant I106C/F132V/H254Q/H257F); Brevundimonas diminuta [Bigley 2015]
- 0.0072 mM for diethyl-paraoxon (pH 9.0, 30°C, recombinant mutant I106C/F132V/H254Q/H257Y/A270V/L272M/I274N/S308L); Brevundimonas diminuta [Bigley 2015]
- 0.008 mM for diethyl-paraoxon (pH 9.0, 30°C, recombinant mutant A80V/F132V/K185R/H254Q/H257Y/I274N/S308L); Brevundimonas diminuta [Bigley 2015]
- 0.0086 mM for diethylumbelliferyl phosphate (pH 7.5, 25°C, recombinant mutant enzyme G137D); Lucilia cuprina [Mabbitt 2016]
- 0.0092 mM for diethyl-paraoxon (pH 9.0, 30°C, recombinant mutant A80V/I106G/F132V/K185R/H254Q/H257Y/I274N); Brevundimonas diminuta [Bigley 2015]
- 0.0092 mM for diethyl-paraoxon (pH 9.0, 30°C, recombinant mutant I106C/F132V/H254Q/H257Y/A270V/L272M/I274N/S308L/Y309F); Brevundimonas diminuta [Bigley 2015]
- 0.01 mM for paraoxon (pH 10.5, 20°C, recombinant His6-tagged OPH); Brevundimonas diminuta [Votchitseva 2006a]
- 0.01 mM for paraoxon (pH 10.5, 25°C, recombinant His6-tagged wild-type OPH); Brevundimonas diminuta [Votchitseva 2006b]
- 0.011 mM for diethyl-paraoxon (pH 9.0, 30°C, recombinant mutant F132V/H254Q/H257F); Brevundimonas diminuta [Bigley 2015]
- 0.012 mM for paraoxon (mutant H254R, pH 9.0, 25°C); Brevundimonas diminuta [Grimsley 2005]
- 0.015 mM for parathion (pH 10.5, 20°C, recombinant His6-tagged OPH); Brevundimonas diminuta [Votchitseva 2006a]
- 0.016 mM for paraoxon (pH 9.0, 20°C, native OPH); Brevundimonas diminuta [Votchitseva 2006a]
- 0.021 mM for diethyl-paraoxon (pH 9.0, 30°C, recombinant mutant A80V/I106G/F132V/K185R/H254Q/H257Y/I274N/S308L); Brevundimonas diminuta [Bigley 2015]
- 0.022 mM for diethyl-paraoxon (pH 9.0, 30°C, recombinant mutant I106G/F132V/H254Q/H257F/S308L); Brevundimonas diminuta [Bigley 2015]
- 0.025 mM for diethyl-paraoxon (pH 9.0, 30°C, recombinant mutant I106G/F132V/H254Q/H257F); Brevundimonas diminuta [Bigley 2015]
- 0.03 mM for 4-acetylphenyl (S)-2-methylpropyl methylphosphonate (pH 9.0, 30°C, recombinant mutant H254Q/H257F); Brevundimonas diminuta [Bigley 2015]
- 0.03 mM for paraoxon (25°C, pH not specified in the publication, mutant enzyme E14K); Sulfolobus islandicus [Hiblot 2012a]
- 0.032 mM for chlorpyrifos (pH 8.0, 37°C, genetic variant B2136); Escherichia coli K-12 [Cho 2004]
- 0.033 mM for diethyl-paraoxon (pH 9.0, 30°C, recombinant mutant I106G/F132V/H254Q/H257Y/A270V/L272M/I274N/S308L); Brevundimonas diminuta [Bigley 2015]
- 0.033 mM for paraoxon (pH 7.2, 25°C); Purpureocillium lilacinum [Liu 2004]
- 0.035 mM for paraoxon (wild-type enzyme); Brevundimonas diminuta [Roodveldt 2005]
- 0.036 mM for methyl 4-nitrophenyl propan-2-yl (S)-phosphate (pH 8.5, 30°C); Sphingobium sp. TCM1 [Bigley 2018]
- 0.05 mM for dibutyl 2,2,3,3-tetrafluorobutyl phosphate (pH 9.0, 25°C); Sphingobium sp. TCM1 [Bigley 2019]
- 0.05 mM for methyl paraoxon (25°C, pH 9, mutant enzyme E14K); Sulfolobus islandicus [Hiblot 2012a]
- 0.05 mM for paraoxon (mutant enzyme H254R/H257F, in 20 mM CHES buffer (pH 9.0) at 25°C); Brevundimonas diminuta [Reeves 2008]
- 0.052 mM for methyl parathion (pH 7.2, 25°C); Purpureocillium lilacinum [Liu 2004]
- 0.053 mM for cyclohexyl methyl 4-nitrophenyl (S)-phosphate (pH 8.5, 30°C); Sphingobium sp. TCM1 [Bigley 2018]
- 0.054 mM for cyclohexyl ethyl 4-nitrophenyl (S)-phosphate (pH 8.5, 30°C); Sphingobium sp. TCM1 [Bigley 2018]
- 0.058 mM for parathion (pH 7.2, 25°C); Purpureocillium lilacinum [Liu 2004]
- 0.059 mM for cyclohexyl ethyl 4-nitrophenyl (R)-phosphate (pH 8.5, 30°C); Sphingobium sp. TCM1 [Bigley 2018]
- 0.06 mM for paraoxon (pH 8.0, 70°C, recombinant enzyme); Saccharolobus solfataricus [Merone 2005]
- 0.06 mM for parathion (pH 9.0, 20°C, native OPH); Brevundimonas diminuta [Votchitseva 2006a]
- 0.061 mM for methyl 4-nitrophenyl phenyl (R)-phosphate (pH 8.5, 30°C); Sphingobium sp. TCM1 [Bigley 2018]
- 0.064 mM for paraoxon (pH 8.0, 70°C, wild-type enzyme); Saccharolobus solfataricus [Merone 2010]
- 0.07 mM for paraoxon (mutant enzyme H254R/H257L, in 20 mM CHES buffer (pH 9.0) at 25°C); Brevundimonas diminuta [Reeves 2008]
- 0.071 mM for Coumaphos (pH 7.2, 25°C); Purpureocillium lilacinum [Liu 2004]
- 0.073 mM for methylparathion (pH 10.5, 20°C, recombinant His6-tagged OPH); Brevundimonas diminuta [Votchitseva 2006a]
- 0.074 mM for sarin (mutant enzyme Q192R, in 20 mM Tris-HCl with 1 mM CaCl2 (pH 7.4), at 25°C); Homo sapiens [Kanamori-Kataoka 2009]
- 0.075 mM for paraoxon (pH 8.0, 70°C, mutant enzyme Y97W); Saccharolobus solfataricus [Merone 2010]
- 0.08 mM for methyl bis(4-nitrophenyl) phosphate (pH 8.5, 30°C); Sphingobium sp. TCM1 [Bigley 2018]
- 0.08 mM for paraoxon (pH 8.0, 37°C); Bos taurus [Dedeoglu 2014]
- 0.081 mM for diethyl-paraoxon (pH 9.0, 30°C, recombinant wild-type enzyme); Brevundimonas diminuta [Bigley 2015]
- 0.083 mM for diethyl 4-nitrophenyl phosphate (pH 8.5, 30°C); Sphingobium sp. TCM1 [Bigley 2018]
- 0.085 mM for O,O,S-tributyl phosphorothioate (pH 9.0, 25°C); Sphingobium sp. TCM1 [Bigley 2019]
- 0.085 mM for paraoxon (pH 8.0, recombinant genetic variant G1A5); Homo sapiens [Aharoni 2004]
- 0.088 mM for (1E)-but-1-en-1-yl dibutyl phosphate (pH 9.0, 25°C); Sphingobium sp. TCM1 [Bigley 2019]
- 0.088 mM for paraoxon (pH 8.0, recombinant genetic variant G3H8); Homo sapiens [Aharoni 2004]
- 0.089 mM for paraoxon (pH 8.0, recombinant genetic variant G2E6); Homo sapiens [Aharoni 2004]
- 0.09 mM for paraoxon (mutant enzyme H254R, in 20 mM CHES buffer (pH 9.0) at 25°C); Brevundimonas diminuta [Reeves 2008]
- 0.091 mM for 7-diethylphospho-6,8-difluor-4-methylumbelliferyl (pH 8.0, 37°C, recombinant isozyme L55R192 PON1); Homo sapiens [Soukharev 2004]
- 0.094 mM for paraoxon (pH 8.0, recombinant genetic variant G3C9); Homo sapiens [Aharoni 2004]
- 0.1 mM for ethyl parathion; Pimelobacter simplex [Mulbry 2000]
- 0.1 mM for paraoxon (pH 8.0, recombinant genetic variant G2D6); Homo sapiens [Aharoni 2004]
- 0.1 mM for paraoxon (wild type enzyme, in 20 mM CHES buffer (pH 9.0) at 25°C); Brevundimonas diminuta [Reeves 2008]
- 0.104 mM for paraoxon (pH 10.5, 25°C, 3-fluorotyrosine-containing recombinant His6-tagged OPH); Brevundimonas diminuta [Votchitseva 2006b]

Enzyme: EC 3.1.8.1: aryldialkylphosphatase.

References:
[Gil 1993a] Gil, F.; Pla, A.; Gonzalvo, M.C.; Hernandez, A.F.; Villanueva, E. Rat liver paraoxonase: subcellular distribution and characterization (1993), Chem. Biol. Interact., 87, 149-154.
[Hernandez 1993] Hernandez, A.F.; Pla, A.; Valenzuela, A.; Gil, F.; Villanueva, E. Characterization of paraoxonase activity in pericardial fluid: usefulness as a marker of coronary disease (1993), Chem. Biol. Interact., 87, 173-177.
[Gil 1994] Gil, F.; Gonzalvo, M.C.; Hernandez, A.F.; Villanueva, E.; Antonio, P. Differences in the kinetic properties, effect of calcium and sensitivity to inhibitors of paraoxon hydrolase activity in rat plasma and microsomal fraction from rat liver (1994), Biochem. Pharmacol., 48, 1559-1568.
[La Du 1993] La Du, B.N.; Adkins, S.; Kuo, C.L.; Lipsig, D. Studies on human serum paraoxonase/arylesterase (1993), Chem. Biol. Interact., 87, 25-34.
[Efremenko 2001] Efremenko, E.N.; Sergeeva, V.S. Organophosphate hydrolase - an enzyme catalyzing degradation of phosphorus-containing toxins and pesticides (2001), Russ. Chem. Bull. (Translation of Izvestiya Akademii Nauk, Seriya Khimicheskaya), 50, 1826-1832.
[Rodrigo 1999] Rodrigo, L.; Gil, F.; Hernandez, A.F.; Pla, A. Identification of two rat liver proteins with paraoxonase activity: biochemical evidence for the identity of paraoxonase and arylesterase (1999), Chem. Biol. Interact., 119-120, 263-275.
[Sorenson 1995] Sorenson, R.C.; Primo-Parmo, S.L.; Kuo, C.L.; Adkins, S.; Lockridge, O.; La Du, B.N. Reconsideration of the catalytic center and mechanism of mammalian paraoxonase/arylesterase (1995), Proc. Natl. Acad. Sci. USA, 92, 7187-7191.
[Devorshak 2001] Devorshak, C.; Roe, R.M. Purification and characterization of a phosphoric triester hydrolase from the tufted apple bud moth, Platynota idaeusalis (Walker) (2001), J. Biochem. Mol. Toxicol., 15, 55-65.
[Mulbry 2000] Mulbry, W. Characterization of a novel organophosphorus hydrolase from Nocardiodes simplex NRRL B-24074 (2000), Microbiol. Res., 154, 285-288.
[Soukharev 2004] Soukharev, S.; Hammond, D.J. A fluorogenic substrate for detection of organophosphatase activity (2004), Anal. Biochem., 327, 140-148.
[Cho 2004] Cho, C.M.; Mulchandani, A.; Chen, W. Altering the substrate specificity of organophosphorus hydrolase for enhanced hydrolysis of chlorpyrifos (2004), Appl. Environ. Microbiol., 70, 4681-4685.
[Grimsley 2005] Grimsley, J.K.; Calamini, B.; Wild, J.R.; Mesecar, A.D. Structural and mutational studies of organophosphorus hydrolase reveal a cryptic and functional allosteric-binding site (2005), Arch. Biochem. Biophys., 442, 169-179.
[Aubert 2004] Aubert, S.D.; Li, Y.; Raushel, F.M. Mechanism for the hydrolysis of organophosphates by the bacterial phosphotriesterase (2004), Biochemistry, 43, 5707-5715.
[Liu 2004] Liu, Y.H.; Liu, Y.; Chen, Z.S.; Lian, J.; Huang, X.; Chung, Y.C. Purification and characterization of a novel organophosphorus pesticide hydrolase from Penicillium lilacinum BP303 (2004), Enzyme Microb. Technol., 34, 297-303.
[Yeung 2005] Yeung, D.T.; Lenz, D.E.; Cerasoli, D.M. Analysis of active-site amino-acid residues of human serum paraoxonase using competitive substrates (2005), FEBS J., 272, 2225-2230.
[Briseno-Roa 2006] Briseno-Roa, L.; Hill, J.; Notman, S.; Sellers, D.; Smith, A.P.; Timperley, C.M.; Wetherell, J.; Williams, N.H.; Williams, G.R.; Fersht, A.R.; Griffiths, A.D. Analogues with fluorescent leaving groups for screening and selection of enzymes that efficiently hydrolyze organophosphorus nerve agents (2006), J. Med. Chem., 49, 246-255.
[Harel 2004] Harel, M.; Aharoni, A.; Gaidukov, L.; Brumshtein, B.; Khersonsky, O.; Meged, R.; Dvir, H.; Ravelli, R.B.G.; McCarthy, A.; Toker, L.; Silman, I.; Sussman, J.L.; Tawfik, D.S. Structure and evolution of the serum paraoxonase family of detoxifying and anti-atherosclerotic enzymes (2004), Nat. Struct. Mol. Biol., 11, 412-419.
[Jackson 2005] Jackson, C.J.; Liu, J.W.; Coote, M.L.; Ollis, D.L. The effects of substrate orientation on the mechanism of a phosphotriesterase (2005), Org. Biomol. Chem., 3, 4343-4350.
[Aharoni 2004] Aharoni, A.; Gaidukov, L.; Yagur, S.; Toker, L.; Silman, I.; Tawfik, D.S. Directed evolution of mammalian paraoxonases PON1 and PON3 for bacterial expression and catalytic specialization (2004), Proc. Natl. Acad. Sci. USA, 101, 482-487.
[Roodveldt 2005] Roodveldt, C.; Tawfik, D.S. Directed evolution of phosphotriesterase from Pseudomonas diminuta for heterologous expression in Escherichia coli results in stabilization of the metal-free state (2005), Protein Eng. Des. Sel., 18, 51-58.
[Cho 2006] Cho, C.M.H.; Mulchandani, A.; Chen, W. Functional analysis of organophosphorus hydrolase variants with high degradation activity towards organophosphate pesticides (2006), Protein Eng. Des. Sel., 19, 99-105.
[Votchitseva 2006a] Votchitseva, Y.A.; Efremenko, E.N.; Aliev, T.K.; Varfolomeyev, S.D. Properties of hexahistidine-tagged organophosphate hydrolase (2006), Biochemistry (Moscow), 71, 167-172.
[Nguyen 2006] Nguyen, S.D.; Sok, D.E. Preferable stimulation of PON1 arylesterase activity by phosphatidylcholines with unsaturated acyl chains or oxidized acyl chains at sn-2 position (2006), Biochim. Biophys. Acta, 1758, 499-508.
[Sinan 2006b] Sinan, S.; Kockar, F.; Arslan, O. Novel purification strategy for human PON1 and inhibition of the activity by cephalosporin and aminoglikozide derived antibiotics (2006), Biochimie, 88, 565-574.
[Forrest 2006] Forrest, S.R.; Elmore, B.B.; Palmer, J.D. Activity and lifetime of organophosphorous hydrolase (OPH) immobilized using layer-by-layer nano self-assembly on silicon microchannels (2006), Catal. Today, 120, 30-34.
[Merone 2005] Merone, L.; Mandrich, L.; Rossi, M.; Manco, G. A thermostable phosphotriesterase from the archaeon Sulfolobus solfataricus: cloning, overexpression and properties (2005), Extremophiles, 9, 297-305.
[Blum 2006] Blum, M.M.; Loehr, F.; Richardt, A.; Rueterjans, H.; Chen, J.C. Binding of a designed substrate analogue to diisopropyl fluorophosphatase: implications for the phosphotriesterase mechanism (2006), J. Am. Chem. Soc., 128, 12750-12757.
[Jackson 2008] Jackson, C.J.; Foo, J.L.; Kim, H.K.; Carr, P.D.; Liu, J.W.; Salem, G.; Ollis, D.L. In crystallo capture of a Michaelis complex and product-binding modes of a bacterial phosphotriesterase (2008), J. Mol. Biol., 375, 1189-1196.
[Park 2006] Park, C.H.; Nguyen, S.D.; Kim, M.R.; Jeong, T.S.; Sok, D.E. Differential effect of lysophospholipids on activities of human plasma paraoxonase1, either soluble or lipid-bound (2006), Lipids, 41, 371-380.
[Chu 2006] Chu, X.Y.; Wu, N.F.; Deng, M.J.; Tian, J.; Yao, B.; Fan, Y.L. Expression of organophosphorus hydrolase OPHC2 in Pichia pastoris: purification and characterization (2006), Protein Expr. Purif., 49, 9-14.
[Votchitseva 2006b] Votchitseva, Y.A.; Efremenko, E.N.; Varfolomeyev, S.D. Insertion of an unnatural amino acid into the protein structure: preparation and properties of 3-fluorotyrosine-containing organophosphate hydrolase (2006), Russ. Chem. Bull., 55, 369-374.
[Kanamori-Kataoka 2009] Kanamori-Kataoka, M.; Seto, Y. Paraoxonase activity against nerve gases measured by capillary electrophoresis and characterization of human serum paraoxonase (PON1) polymorphism in the coding region (Q192R) (2009), Anal. Biochem., 385, 94-100.
[Abd-Allah 2008] Abd-Allah, G.M.; Mariee, A.D. Nitrite-mediated inactivation of human plasma paraoxonase-1: possible beneficial effect of aromatic amino acids (2008), Appl. Biochem. Biotechnol., 150, 281-288.
[Alici 2008] Alici, H.A.; Ekinci, D.; Beydemir, S. Intravenous anesthetics inhibit human paraoxonase-1 (PON1) activity in vitro and in vivo (2008), Clin. Biochem., 41, 1384-1390.
[Rock 2008] Rock, W.; Rosenblat, M.; Miller-Lotan, R.; Levy, A.P.; Elias, M.; Aviram, M. Consumption of wonderful variety pomegranate juice and extract by diabetic patients increases paraoxonase 1 association with high-density lipoprotein and stimulates its catalytic activities (2008), J. Agric. Food Chem., 56, 8704-8713.
[Park 2008] Park, Y.J.; Yoon, S.J.; Lee, H.B. A novel thermostable arylesterase from the archaeon Sulfolobus solfataricus P1: purification, characterization, and expression (2008), J. Bacteriol., 190, 8086-8095.
[Reeves 2008] Reeves, T.E.; Wales, M.E.; Grimsley, J.K.; Li, P.; Cerasoli, D.M.; Wild, J.R. Balancing the stability and the catalytic specificities of OP hydrolases with enhanced V-agent activities (2008), Protein Eng. Des. Sel., 21, 405-412.
[Nguyen 2009] Nguyen, S.D.; Hung, N.D.; Cheon-Ho, P.; Ree, K.M.; Dai-Eun, S. Oxidative inactivation of lactonase activity of purified human paraoxonase 1 (PON1) (2009), Biochim. Biophys. Acta, 1790, 155-160.
[Samra 2010] Samra, Z.Q.; Shabir, S.; Rehmat, Z.; Zaman, M.; Nazir, A.; Dar, N.; Athar, M.A. Synthesis of cholesterol-conjugated magnetic nanoparticles for purification of human paraoxonase 1 (2010), Appl. Biochem. Biotechnol., 162, 671-686.
[Gencer 2009] Gencer, N.; Arslan, O. Purification human PON1Q192 and PON1R192 isoenzymes by hydrophobic interaction chromatography and investigation of the inhibition by metals (2009), J. Chromatogr. B, 877, 134-140.
[Ekinci 2009] Ekinci, D.; Beydemir, S. Effect of some analgesics on paraoxonase-1 purified from human serum (2009), J. Enzyme Inhib. Med. Chem., 24, 1034-1039.
[Carletti 2009] Carletti, E.; Jacquamet, L.; Loiodice, M.; Rochu, D.; Masson, P.; Nachon, F. Update on biochemical properties of recombinant Pseudomonas diminuta phosphotriesterase (2009), J. Enzyme Inhib. Med. Chem., 24, 1045-1055.
[Kockar 2010] Kockar, F.; Sinan, S.; Yildirim, H.; Arslan, O. Differential effects of some antibiotics on paraoxonase enzyme activity on human hepatoma cells (HepG2) in vitro (2010), J. Enzyme Inhib. Med. Chem., 25, 715-719.
[Sayin 2012] Sayin, D.; Cakir, D.T.; Gencer, N.; Arslan, O. Effects of some metals on paraoxonase activity from shark Scyliorhinus canicula (2012), J. Enzyme Inhib. Med. Chem., 27, 595-598.
[Arslan 2012] Arslan, M.; Gencer, N.; Arslan, O.; Guler, O.O. In vitro efficacy of some cattle drugs on bovine serum paraoxonase 1 (PON1) activity (2012), J. Enzyme Inhib. Med. Chem., 27, 72272-9.
[Merone 2010] Merone, L.; Mandrich, L.; Porzio, E.; Rossi, M.; Müller, S.; Reiter, G.; Worek, F.; Manco, G. Improving the promiscuous nerve agent hydrolase activity of a thermostable archaeal lactonase (2010), Bioresour. Technol., 101, 9204-9212.
[Hiblot 2012a] Hiblot, J.; Gotthard, G.; Chabriere, E.; Elias, M. Structural and enzymatic characterization of the lactonase SisLac from Sulfolobus islandicus (2012), PLoS One, 7, e47028.
[Hiblot 2012b] Hiblot, J.; Gotthard, G.; Chabriere, E.; Elias, M. Characterisation of the organophosphate hydrolase catalytic activity of SsoPox (2012), Sci. Rep., 2, 779.
[Erzengin 2012] Erzengin, M.; Basaran, I.; Cakir, U.; Aybey, A.; Sinan, S. In vitro inhibition effect of some dihydroxy coumarin compounds on purified human serum paraoxonase 1 (PON1) (2012), Appl. Biochem. Biotechnol., 168, 1540-1548.
[Dedeoglu 2014] Dedeoglu, N.; Arslan, M.; Erzengin, M. Purification of Holstein bull semen paraoxonase 1 (PON1) by hydrophobic interaction chromatography and investigation of its inhibition kinetics by heavy metals (2014), Biol. Trace Elem. Res., 158, 29-35.
[Muthukrishnan 2012] Muthukrishnan, S.; Shete, V.S.; Sanan, T.T.; Vyas, S.; Oottikkal, S.; Porter, L.M.; Magliery, T.J.; Hadad, C.M. Mechanistic insights into the hydrolysis of organophosphorus compounds by paraoxonase-1: exploring the limits of substrate tolerance in a promiscuous enzyme (2012), J. Phys. Org. Chem., 25, 1247-1260.
[Abulimite 2015] Abulimite, Z.; Mu, X.; Xiao, S.; Liu, M.; Li, Q.; Chen, G. New chemiluminescent substrates of paraoxonase 1 with improved specificity synthesis and properties (2015), Appl. Biochem. Biotechnol., 176, 301-316 .
[Goldsmith 2016] Goldsmith, M.; Eckstein, S.; Ashani, Y.; Greisen, P.; Leader, H.; Sussman, J.L.; Aggarwal, N.; Ovchinnikov, S.; Tawfik, D.S.; Baker, D.; Thiermann, H.; Worek, F. Catalytic efficiencies of directly evolved phosphotriesterase variants with structurally different organophosphorus compounds in vitro (2016), Arch. Toxicol., 90, 2711-2724 .
[Zhang 2019] Zhang, L.; Wang, H.; Liu, X.; Zhou, W.; Rao, Z. The crystal structure of the phosphotriesterase from M. tuberculosis, another member of phosphotriesterase-like lactonase family (2019), Biochem. Biophys. Res. Commun., 510, 224-229 .
[Bigley 2015] Bigley, A.N.; Mabanglo, M.F.; Harvey, S.P.; Raushel, F.M. Variants of phosphotriesterase for the enhanced detoxification of the chemical warfare agent VR (2015), Biochemistry, 54, 5502-5512 .
[Mabbitt 2016] Mabbitt, P.D.; Correy, G.J.; Meirelles, T.; Fraser, N.J.; Coote, M.L.; Jackson, C.J. Conformational disorganization within the active site of a recently evolved organophosphate hydrolase limits its catalytic efficiency (2016), Biochemistry, 55, 1408-1417 .
[Bigley 2018] Bigley, A.N.; Narindoshvili, T.; Xiang, D.F.; Raushel, F.M. Multiple reaction products from the hydrolysis of chiral and prochiral organophosphate substrates by the phosphotriesterase from Sphingobium sp. TCM1 (2018), Biochemistry, 57, 1842-1846 .
[Bigley 2019] Bigley, A.N.; Xiang, D.F.; Narindoshvili, T.; Burgert, C.W.; Hengge, A.C.; Raushel, F.M. Transition State Analysis of the Reaction Catalyzed by the Phosphotriesterase from Sphingobium sp. TCM1 (2019), Biochemistry, 58, 1246-1259 .
[Del Giudice 2016] Del Giudice, I.; Coppolecchia, R.; Merone, L.; Porzio, E.; Carusone, T.M.; Mandrich, L.; Worek, F.; Manco, G. An efficient thermostable organophosphate hydrolase and its application in pesticide decontamination (2016), Biotechnol. Bioeng., 113, 724-734 .
[Ashani 2016] Ashani, Y.; Leader, H.; Aggarwal, N.; Silman, I.; Worek, F.; Sussman, J.L.; Goldsmith, M. Invitro evaluation of the catalytic activity of paraoxonases and phosphotriesterases predicts the enzyme circulatory levels required for invivo protection against organophosphate intoxications (2016), Chem. Biol. Interact., 259, 252-256 .
[Le 2015] Le, Q.A.; Chang, R.; Kim, Y.H. Rational design of paraoxonase 1 (PON1) for the efficient hydrolysis of organophosphates (2015), Chem. Commun. (Camb.), 51, 14536-14539 .
[Blaha-Nelson 2017] Blaha-Nelson, D.; Krueger, D.M.; Szeler, K.; Ben-David, M.; Kamerlin, S.C. Active site hydrophobicity and the convergent evolution of paraoxonase activity in structurally divergent enzymes the case of serum paraoxonase 1 (2017), J. Am. Chem. Soc., 139, 1155-1167 .
[Remy 2016] Remy, B.; Plener, L.; Poirier, L.; Elias, M.; Daude, D.; Chabriere, E. Harnessing hyperthermostable lactonase from Sulfolobus solfataricus for biotechnological applications (2016), Sci. Rep., 6, 37780 .